A KEGG ortholog group

Functional classification:
  KEGG Orthology (KO) > Brite Hierarchies > Protein families: signaling and cellular processes > Transporters
  Transporters > Other transporters > Electrochemical potential-driven transporters

The ortholog described above: Na+:H+ antiporter, NhaB family
KEGG ortholog K03314
Symbol: nhaB

Genes in model organisms:
  Escherichia coli K-12 MG1655: nhaB
  Pseudomonas aeruginosa PAO1: nhaB

Cross-references:
  COG: COG3067
  TC: 2.A.34.1

References:
  Pinner E et al. Physiological role of nhaB, a specific Na+/H+ antiporter in Escherichia coli. J Biol Chem 268:1729-34 (1993) PMID:8093613
  Nakamura T et al. Residue aspartate-147 from the third transmembrane region of Na(+)/H(+) antiporter NhaB of Vibrio alginolyticus plays a role in its activity. J Bacteriol 183:5762-7 (2001) PMID:11544242
